Organism: Drosophila melanogaster

Components:
Pex6 (UniProt A1Z8D1)
Pex1 (UniProt Q9VUC7)

Rhea reactions: RHEA:13065
Evidence: biological system reconstruction evidence based on inference from background scientific knowledge used in manual assertion (ECO:0005547)
References: PMID 22758915

Complex: Peroxisomal receptor export module complex
Complex Portal accession: CPX-9981
Also called: PEX-MEC complex

Processive protein translocase that mediates the ATP-dependent relocation and recycling of the peroxisomal targeting signal import receptor PEX5 (P35056) from the peroxisomal membrane to the cytosol, where it is then available for another round of protein import. The PEX1-PEX6 complex acts as an ATPase that threads monoubiquitinated PEX5 through its central pore.

Gene Ontology: peroxisomal membrane (GO:0005778); ATPase complex (GO:1904949); ATP hydrolysis activity (GO:0016887); protein import into peroxisome matrix, receptor recycling (GO:0016562)